One subsystem of Oliveira2022 - GSM Model of the Xylella fastidiosa’s_iMS508 (BioModels MODEL2205020002), a genome-scale metabolic model of Xylella fastidiosa: 1 reaction and 1 gene.

- 2-Oxoglutarate + L-Tyrosine <=> 3-(4-Hydroxyphenyl)pyruvate + L-Glutamate in the cytoplasmic. L-Tyrosine+2-Oxoglutarate<=>3-(4-Hydroxyphenyl)pyruvate+L-Glutamate (EC 2.6.1.57, 2.6.1.5, 2.6.1.1, 2.6.1.9), encoded by B9J09_RS00150. KEGG R00734.

Subsystem: Isoquinoline alkaloid biosynthesis